Automatic matches of the figure's words to Homo sapiens gene names (unchecked): KIT, MTOR, PTEN
Automatic matches of the figure's words to Mus musculus gene names (unchecked): Kit, Kitl, Mtor, Pten

Caption: Schematic representation of pathways that regulate primordial follicle activation, which are simultaneously regulated by life-extending therapies. Calorie restriction (CR) and rapamycin inhibit the mTOR pathway in granulosa cells, which in turns regulates oocyte activation of the Pi3K/Akt/FOXO3a pathway. FOXO3a phosphorylation results in its nuclear extrusion and activation of the primordial follicle. Reduced IGF-I and insulin signaling in metformin-treated mice, GH-deficient Ames dwarf, and GH receptor knockout (GHRKO) mice also contribute to reduced Pi3K/Akt activation and reduced FOXO3a phosphorylation, maintaining primordial follicle in the quiescent stage.
Paper: The Interconnections Between Somatic and Ovarian Aging in Murine Models. Augusto Schneider, et al. J Gerontol A Biol Sci Med Sci. 2021 Sep;76(9):1579-1586. PMC8361364, F1
Pathway figure: Interconnections Between Somatic and Ovarian Aging in Murine Models
